MNXR201230: reaction in the MetaNetX namespace

Reaction: D-glucose + a (Z)-N-(sulfonatooxy)alkanimidothioate = a (Z)-glucosinolate + H2O
Not balanced or not checked.
Compounds:
- D-glucose (MNXM1364061; chebi:4167), C6H12O6, charge 0, SMILES OC[C@H]1OC(O)[C@H](O)[C@@H](O)[C@@H]1O
- a (Z)-N-(sulfonatooxy)alkanimidothioate (MNXM1561018; chebi:183089), CNO4S2*, charge -2, SMILES [*]/C([S-])=N/OS(=O)(=O)[O-]
- a (Z)-glucosinolate (MNXM1561019; chebi:183098), C7H11NO9S2*, charge -1, SMILES [*]/C(=N/OS(=O)(=O)[O-])S[C@@H]1O[C@H](CO)[C@@H](O)[C@H](O)[C@H]1O
- H2O (WATER; mnx:WATER), H2O, charge 0, SMILES [H]O[H]

The same reaction in each source database:
- Rhea 69220: a (Z)-glucosinolate + H2O = a (Z)-N-(sulfonatooxy)alkanimidothioate + D-glucose + H(+)
